Solriamfetol Predicted Metabolism Pathway (SMP0174557, PW176232)

Organism: Homo sapiens
Category: Metabolic

Description:
Metabolites of Solriamfetol are predicted with biotransformer.

Proteins:
Cytochrome P450 3A4 (CYP3A4, P08684)

Compounds and other labels in the diagram:
Liver

References:
PMID 35536252, PMID 11181494, PMID 3460094, PMID 3267210